MNXR142872: Nitryl chloride exchange

Reaction: Nitryl chloride [side 1] = Nitryl chloride [side 2]
Mass and charge balanced. Transport between compartments.

The same reaction in each source database:
- BiGG EX_CE4881_e (Nitryl chloride exchange): Nitryl chloride [model boundary] = Nitryl chloride [extracellular]
